Organism: Pyrococcus abyssi (strain GE5 / Orsay)

Sub-pathway: L-tryptophan from chorismate
Step 2 of 5: Anthranilate phosphoribosyltransferase, gene trpD (PYRAB04630), UniProt Q9V1G4, EC 2.4.2.18
  N-(5-phospho-beta-D-ribosyl)anthranilate + diphosphate = 5-phospho-alpha-D-ribose 1-diphosphate + anthranilate [RHEA:11768]
  Cofactors: Mg(2+)
  Evidence for the pathway: by sequence model
Step 3 of 5: N-(5'-phosphoribosyl)anthranilate isomerase, gene trpF (PYRAB04600), UniProt Q9V1G7, EC 5.3.1.24
  N-(5-phospho-beta-D-ribosyl)anthranilate = 1-(2-carboxyphenylamino)-1-deoxy-D-ribulose 5-phosphate [RHEA:21540]
Step 4 of 5: Indole-3-glycerol phosphate synthase, gene trpC (PYRAB04640), UniProt Q9V1G3, EC 4.1.1.48
  1-(2-carboxyphenylamino)-1-deoxy-D-ribulose 5-phosphate + H(+) = (1S,2R)-1-C-(indol-3-yl)glycerol 3-phosphate + CO2 + H2O [RHEA:23476]
  Evidence for the pathway: by sequence model
Step 5 of 5: Tryptophan synthase alpha chain, gene trpA (PYRAB04580), UniProt Q9V1G9, EC 4.2.1.20
  (1S,2R)-1-C-(indol-3-yl)glycerol 3-phosphate + L-serine = D-glyceraldehyde 3-phosphate + L-tryptophan + H2O [RHEA:10532]
  Function: The alpha subunit is responsible for the aldol cleavage of indoleglycerol phosphate to indole and glyceraldehyde 3-phosphate.
  Evidence for the pathway: by sequence model
Step 5 of 5: Tryptophan synthase beta chain 1, gene trpB1 (PYRAB04590), UniProt Q9V1G8, EC 4.2.1.20
  (1S,2R)-1-C-(indol-3-yl)glycerol 3-phosphate + L-serine = D-glyceraldehyde 3-phosphate + L-tryptophan + H2O [RHEA:10532]
  Cofactors: pyridoxal 5'-phosphate
  Function: The beta subunit is responsible for the synthesis of L-tryptophan from indole and L-serine.
Step 5 of 5: Tryptophan synthase beta chain 2, gene trpB2 (PYRAB05790), UniProt Q9V150, EC 4.2.1.20
  (1S,2R)-1-C-(indol-3-yl)glycerol 3-phosphate + L-serine = D-glyceraldehyde 3-phosphate + L-tryptophan + H2O [RHEA:10532]
  Cofactors: pyridoxal 5'-phosphate
  Function: The beta subunit is responsible for the synthesis of L-tryptophan from indole and L-serine.

Pathway: L-tryptophan biosynthesis (amino-acid biosynthesis) in Pyrococcus abyssi (strain GE5 / Orsay).
